Pathway figure: Linking paternal diet to placental development workflow
Paper: Dad's Diet Shapes the Future: How Paternal Nutrition Impacts Placental Development and Childhood Metabolic Health. David A. Skerrett‐Byrne, et al. Mol Nutr Food Res. 2025 Sep 06;69(22). PMC12643195, F1
Possible Homo sapiens genes, matched automatically to the figure's text: WDCP, CXCR4, FAH, PAX6, COX7C
Possible Mus musculus genes, matched automatically to the figure's text: Sig, Wdcp, Cxcr4, Fah, Pax6, Cox7c

Caption: Linking paternal diet to placental development workflow. (A) Mouse studies that implemented high‐fat diets where sourced and significant changes to sperm chromatin sncRNAs were extracted. The microRNA target prediction database (miRDB) was used to identify all downstream target genes. (B) In parallel, the International Mouse Phenotyping Consortium (IMPC) was mined for placenta‐related phenotypes, and all significant gene drivers were extracted. (C) Candidate regulators of placental development via the sperm epigenome were identified and subjected to in silico analyses with ingenuity pathway analysis (IPA). The final results are made accessible through an interactive ShinyApp, ShinySpermPlacenta (https://reproproteomics.shinyapps.io/ShinySpermPlacenta/)
